# devancosaminyl-vancomycin vancosaminetransferase
EC 2.4.1.322
Class: Transferases > Glycosyltransferases > Hexosyltransferases
Systematic name: dTDP-beta-L-vancomycin:devancosaminyl-vancomycin beta-L-vancosaminetransferase
Also called: devancosaminyl-vancomycin TDP-vancosaminyltransferase; GtfD; dTDP-beta-L-vancomycin:desvancosaminyl-vancomycin beta-L-vancosaminetransferase; desvancosaminyl-vancomycin vancosaminetransferase

[Reaction]
dTDP-beta-L-vancosamine + devancosaminyl-vancomycin = dTDP + vancomycin

[Reactions in KEGG]
dTDP-L-vancosamine + Desvancosaminyl-vancomycin <=> dTDP + Vancomycin (R10833)

[Substrates]
dTDP-beta-L-vancosamine; devancosaminyl-vancomycin

[Products]
dTDP; vancomycin

[Pathways]
Biosynthesis of vancomycin group antibiotics (map01055)

[Comment]
The enzyme, isolated from the bacterium Amycolatopsis orientalis, catalyses the ultimate step in the biosynthesis of the antibiotic vancomycin.

[Orthologs]
desvancosaminyl-vancomycin vancosaminetransferase (gtfD, K16443)

[History]
EC 2.4.1.322 created 2014

[References]
Losey HC et al. Tandem action of glycosyltransferases in the maturation of vancomycin and teicoplanin aglycones: novel glycopeptides. Biochemistry 40:4745-55 (2001) PMID:11294642
Mulichak AM et al. Crystal structure of vancosaminyltransferase GtfD from the vancomycin biosynthetic pathway: interactions with acceptor and nucleotide ligands. Biochemistry 43:5170-80 (2004) PMID:15122882
